Pathway: dUMP biosynthesis
Organism: Pseudomonas putida (strain GB-1)

Class: Pyrimidine metabolism

Sub-pathway: dUMP from dCTP (dUTP route)
Step 1 of 2: dCTP deaminase, gene dcd (PputGB1_4312), UniProt B0KUD5, EC 3.5.4.13
  dCTP + H2O + H(+) = dUTP + NH4(+) [RHEA:22680]
  Evidence for the pathway: by sequence model
Step 2 of 2: Deoxyuridine 5'-triphosphate nucleotidohydrolase, gene dut (PputGB1_5337), UniProt B0KQ89, EC 3.6.1.23
  dUTP + H2O = dUMP + diphosphate + H(+) [RHEA:10248]
  Cofactors: Mg(2+)
  Function: This enzyme is involved in nucleotide metabolism: it produces dUMP, the immediate precursor of thymidine nucleotides and it decreases the intracellular concentration of dUTP so that uracil cannot be incorporated into DNA.
  Evidence for the pathway: by sequence model
